T-box(Gly) regulon
Streptococcus pneumoniae TIGR4, RegPrecise 3

Biological process: Amino acid metabolism
Effector: Gly-tRNA
Regulator family: RF00230
Regulog: T-box(Gly) - Streptococcaceae
Regulator type: RNA regulatory element
Size: 5 genes in 1 operons
Method: comparative genomics reconstruction; positions are relative to the first gene's start codon

Regulated operons:
- SP_1477-SP_1476-glyQ-glyS-ylaC. Element: TATAATAGTCAGCAG... at -215 (score 40.4). Genes: SP_1477: hypothetical protein; SP_1476: hypothetical protein; glyQ (SP_1475): Glycyl-tRNA synthetase alpha chain (EC 6.1.1.14); glyS (SP_1474): Glycyl-tRNA synthetase beta chain (EC 6.1.1.14); ylaC (SP_1473): hypothetical protein.
